EpCAM biology
Functional effects of EpCAM N-glycosylation in MDA-MB-468 breast cancer cells. Nicole M. Jenkinson, et al. Sci Rep. 2026;16(NA). PMC13022282, F1

Overview of EpCAM biology. EpCAM is a transmembrane protein with an N-terminal domain (ND), thyroglobulin domain (TY), extracellular domain (EC), transmembrane domain (TM), and intracellular domain (IC). EpCAM also has a 23-amino acid signaling peptide, which is not shown. In this study, the three asparagine N-glycosylation sites, present at N74, N111, and N198, were mutated to glutamine (Q) to prevent N-glycosylation in the mutant mutEpCAM protein. As previously reported in specific epithelial cancer contexts6–15, the EpCAM extracellular domain is cleaved near the plasma membrane by ADAM17 to form EpEC, which interacts with EGFR to trigger the MAPK pathway within the cell. The intracellular domain is cleaved within the transmembrane domain by presenilin 2 (PSEN2) to form EpIC. EpIC forms a complex with β-Catenin and FHL2, which is translocated to the nucleus and activates the transcription factor LEF1. Both the EpEC and EpIC pathways increase the transcription of many genes, among them MYC, CCNA2, and CCNE1, to promote cell proliferation, survival, and differentiation. The EpCAM intracellular domain also interacts with the actin cytoskeleton and changes its organization. This weakens E-Cadherin-mediated cell–cell adhesion by disrupting the association between E-Cadherin and the actin cytoskeleton. EpEC–EGFR/MAPK signaling and its downstream transcriptional effects have been observed in specific epithelial cancer contexts6–15. Created in BioRender. Tressler, C. (2026) https://BioRender.com/iksi26f

Text mining of the figure suggests these Homo sapiens genes: EGFR, EPCAM, CDH1, PSEN2, ADAM17, FHL2, MYC, CCNE1, CCNA2, LEF1
